Organism: Homo sapiens
Source: DIANA-TarBase

Experimentally supported targets (3):
ID3 BTG2 TNF

microRNA: hsa-miR-1291
